Caption: Curcumin inhibits breast cancer stem cells by targeting developmental pathways. The natural compound curcumin inhibits breast cancer growth by targeting Notch pathway via downregulating Notch 1, Hh pathway via suppressing GLI expression, NF-kB pathway via inhibiting oncogenic activity and prevents Wnt signaling by downregulating β-catenin via stimulating GSKβ-3.
Paper: Tumor microenvironment pathways: Cross regulation in breast cancer metastasis. Rama Rao Malla, et al. Genes Dis. 2022 Mar;9(2):310-324. PMC8843880, F8
Pathway figure: Tumor microenvironment pathways: Cross regulation in breast cancer metastasis
